EC 2.3.1.108: alpha-tubulin N-acetyltransferase

Reaction catalysed:
- L-lysyl-[alpha-tubulin] + acetyl-CoA = N(6)-acetyl-L-lysyl-[alpha-tubulin] + CoA + H(+)
Other names: alpha-tubulin acetylase; alpha-tubulin acetyltransferase; TAT; tubulin acetyltransferase; tubulin N-acetyltransferase
Comments:
- The enzyme is conserved from protists to mammals and is present in flowering plants.
- In most organisms it acetylates L-lysine at position 40 of alpha-tubulin.
Class: Transferases (EC 2.-.-.-) > Acyltransferases (EC 2.3.-.-) > Transferring groups other than amino-acyl groups (EC 2.3.1.-)
Rhea reactions: L-lysyl-[alpha-tubulin] + acetyl-CoA = N(6)-acetyl-L-lysyl-[alpha-tubulin] + CoA + H(+) (RHEA:15277)

Swiss-Prot proteins (32 in 28 organisms):
- Aedes aegypti (Yellowfever mosquito) (Culex aegypti): AAEL008679 (Q16Y34)
- Anopheles gambiae (African malaria mosquito): AGAP005828 (Q7PNM6)
- Bos taurus (Bovine): ATAT1 (Q58CX6)
- Caenorhabditis briggsae: mec-17 (A8XRF5), atat-2 (A8XKM2)
- Caenorhabditis elegans: mec-17 (O45100), atat-2 (Q23192)
- Culex quinquefasciatus (Southern house mosquito) (Culex pungens): CPIJ002083 (B0W3R7)
- Danio rerio (Zebrafish) (Brachydanio rerio): atat1 (Q6PH17)
- Drosophila melanogaster (Fruit fly): Atat (Q9VSY4), lky (Q9W5X9)
- Giardia intestinalis (strain ATCC 50803 / WB clone C6) (Giardia lamblia): GL50803_16348 (A8BM50)
- Homo sapiens (Human): ATAT1 (Q5SQI0)
- Leishmania braziliensis: LbrM25_V2.1130 (A4HE59)
- Leishmania infantum: LinJ25.1190 (A4I1F7)
- Leishmania major: LmjF25.1150 (Q4Q9X8)
- Macaca mulatta (Rhesus macaque): ATAT1 (Q5TM63)
- Mus musculus (Mouse): Atat1 (Q8K341)
- Phytophthora infestans (strain T30-4) (Potato late blight agent): PITG_13069 (D0NK82)
- Plasmodium falciparum (isolate 3D7): ATAT (C0H559)
- Plasmodium knowlesi (strain H): PKH_072200 (B3L2R5)
- Plasmodium vivax (strain Salvador I): PVX_099660 (A5K6W4)
- Rattus norvegicus (Rat): Atat1 (Q6MG11)
- Schistosoma japonicum (Blood fluke): SJCHGC00609 (Q5DD96)
- Sus scrofa (Pig): ATAT1 (Q767K7)
- Tetrahymena thermophila (strain SB210): TTHERM_00355780 (Q22XZ3)
- Trichoplax adhaerens (Trichoplax reptans): TRIADDRAFT_53139 (B3RNE8)
- Trypanosoma brucei brucei (strain 927/4 GUTat10.1): Tb927.3.1400 (Q57XX3)
- Trypanosoma cruzi (strain CL Brener): Tc00.1047053467287.10 (Q4CQJ5), Tc00.1047053509233.160 (Q4DTX9)
- Xenopus laevis (African clawed frog): atat1 (Q5FWM1)
- Xenopus tropicalis (Western clawed frog) (Silurana tropicalis): atat1 (B2RZF9)
